The role of periostin inthe pathogenic process of subepithelial fibrosis
Periostin: its role in asthma and its potential as a diagnostic or therapeutic target. Wei Li, et al. Respir Res. 2015;16(1):57. PMC4437675, F2

The role of periostin inthe pathogenic process of subepithelial fibrosis. Briefly, Th2-polarized inflammation leads to the recruitment of various immune cells and these secrete IL-4 and IL-13 in combination with TGF-β to stimulate fibroblasts and epithelial cells to produce periostin. Periostin, in turn through an autocrine pathway (indicated with green colored receptors), acts on fibroblasts and epithelial cells, thereby leading to a vicious cycle. Additional functions of periostin include: the promotion of fibroblast differentiation into myofibroblasts, the induction of fibroblast migration, and as a co-factor of TGF-β, periostin promotes ECM production and the differentiation of myofibroblasts. Periostin further enhances fibrosis by binding to other ECM proteins (e.g., collagen I, fibronectin, and tenascin-C) and by inducing collagen fibrillogenesis. Adapted from []

Text mining of the figure suggests these Homo sapiens genes: TGFB1, TGFB2, TGFB3, IL4, IL13, ITK, SLC22A3
